Curated chemical-gene interactions, Comparative Toxicogenomics Database
Organism: Mus musculus

The compound results in decreased phosphorylation of protein:
- Stat3 (PMID 26138072)

Effects on cell and tissue processes:
- the compound results in decreased positive regulation of cell population proliferation, in NIH 3T3 Cells (PMID 26138072)

Compound: 4-(3,5-dimethoxystyryl)phenyl acetate (MeSH C000602001)
